Reaction: GDP <-> GDP (SABIO-RK)

Saccharomyces cerevisiae: enzyme, GGC1 (P38988). Source: Identification of the mitochondrial GTP/GDP transporter in Saccharomyces cerevisiae (PMID 14998997).
  GDP => GDP